MNXR202743: reaction in the MetaNetX namespace

Reaction: 2-Dehydro-D-glucose + glycine = 2-[(E)-{[(2R,3S,4R,5R)-2,3,4,5-tetrahydroxyoxan-2-yl]methylidene}amino]acetate + H(+) + H2O
Mass and charge balanced.
Compounds:
- 2-Dehydro-D-glucose (MNXM1104378; keggC:C02779), C6H10O6, charge 0, SMILES O=C1[C@H](O)O[C@H](CO)[C@@H](O)[C@@H]1O
- glycine (MNXM29; chebi:57305), C2H5NO2, charge 0, SMILES [NH3+]CC(=O)[O-]
- 2-[(E)-{[(2R,3S,4R,5R)-2,3,4,5-tetrahydroxyoxan-2-yl]methylidene}amino]acetate (MNXM1409458; chebi:228142), C8H12NO7, charge -1, SMILES O=C([O-])C/N=C/[C@@]1(O)OC[C@@H](O)[C@@H](O)[C@@H]1O
- H(+) (MNXM1; mnx:PROTON), H, charge 1, SMILES [H+]
- H2O (WATER; mnx:WATER), H2O, charge 0, SMILES [H]O[H]

The same reaction in each source database:
- Rhea 77803: 2-[(E)-{[(2R,3S,4R,5R)-2,3,4,5-tetrahydroxyoxan-2-yl]methylidene}amino]acetate + H2O + H(+) = 2-dehydro-D-glucose + glycine
